Agonism, Retinoic acid receptor leads to Impairment, Learning and memory
Key event relationship 3114, AOP-Wiki
Upstream event: Agonism, Retinoic acid receptor
Downstream event: Impairment, Learning and memory

Part of:
- Retinoic acid receptor agonism during neurodevelopment leading to impaired learning and memory (AOP 520)